Reaction: calciol (MNXM1364326) = hn (MNXM162292) + 7-dehydrocholesterol (MNXM730454)
Not balanced or not checked.

The same reaction in each source database:
- KEGG: 7-Dehydrocholesterol + hn <=> Vitamin D3
- ModelSEED: Provitamin D3 + hn = Vitamin D3

Names: R03311

Source identifiers: KEGG R03311, ModelSEED rxn11981
MetaNetX MNXR148092
